Fuentealb2016 - Genome-scale metabolic reconstruction (iPF215) of Piscirickettsia salmonis LF-89 (BioModels MODEL1610250000): biosintesis purina G
Organism: Piscirickettsia salmonis
8 reactions and 5 genes.

- XMP + H2O (cpd00001_c0_c) -> H+ (cpd00067_c0_c) + Phosphate (cpd00009_c0_c) + Xanthosine in the cytoplasm. Xanthosine 5'-phosphate phosphohydrolase (EC 3.1.3.5), encoded by 0000000.0.peg.199.
- dGMP + ATP -> ADP (cpd00008_c0_c) + dGDP in the cytoplasm. ATP:(d)GMP phosphotransferase (EC 2.7.4.12, 2.7.4.8), encoded by 0000000.0.peg.535.
- ATP + dGDP -> dGTP + ADP (cpd00008_c0_c) in the cytoplasm. ATP:nucleoside-diphosphate phosphatransferase (EC 2.7.4.6), encoded by 0000000.0.peg.295.
- GDP + ATP -> ADP (cpd00008_c0_c) + GTP in the cytoplasm. ATP:nucleoside-diphosphate phosphatransferase (EC 2.7.4.6), encoded by 0000000.0.peg.295.
- L-Glutamine + XMP + H2O (cpd00001_c0_c) + ATP -> H+ (cpd00067_c0_c) + AMP + GMP + PPi (cpd00012_c0_c) + L-Glutamate (cpd00023_c0_c) in the cytoplasm. Xanthosine-5'-phosphate:L-glutamine amido-ligase (AMP-forming) (EC 6.3.5.2), encoded by 0000000.0.peg.514.
- GMP + ATP -> GDP + ADP (cpd00008_c0_c) in the cytoplasm. ATP:(d)GMP phosphotransferase (EC 2.7.4.8), encoded by 0000000.0.peg.535.
- GMP + H2O (cpd00001_c0_c) -> H+ (cpd00067_c0_c) + Guanosine + Phosphate (cpd00009_c0_c) in the cytoplasm. Guanosine 5'-monophosphate phosphohydrolase (EC 3.1.3.5), encoded by 0000000.0.peg.199.
- Guanosine + ATP -> ADP (cpd00008_c0_c) + GMP in the cytoplasm. ATP:inosine 5'-phosphotransferase (EC 2.7.1.73), encoded by 0000000.0.peg.1100.

Genes: 0000000.0.peg.535, 0000000.0.peg.199, 0000000.0.peg.295, 0000000.0.peg.1100, 0000000.0.peg.514